microRNA: mmu-miR-92a-2-5p
Species: Mus musculus
Database: miRTarBase
Content: experimentally tested microRNA to target interactions; genes are those of the organism named

Repressed targets with strong evidence (1):
- Tnfrsf1a (tumor necrosis factor receptor superfamily, member 1a): qRT-PCR, Western blot; PMID 27523918
